Organism: Homo sapiens
Source: DisGeNet, disease

Members (5):
1. ADAMTSL2, FBN1, LTBP3, SMAD2, TGFB1

Category: Geleophysic dysplasia